Acetyl-coenzyme A carboxylase carboxyl transferase subunit alpha (accA, b0185, UniProt P0ABD5); also called ACCase subunit alpha, Acetyl-CoA carboxylase carboxyltransferase subunit alpha

Organism: Escherichia coli K-12 MG1655
EC: 2.1.3.15
Location: Cytoplasm
General function: Involved in acetyl-CoA carboxylase activity
Specific function: Component of the acetyl coenzyme A carboxylase (ACC) complex. First, biotin carboxylase catalyzes the carboxylation of biotin on its carrier protein (BCCP) and then the CO(2) group is transferred by the carboxyltransferase to acetyl-CoA to form malonyl-CoA

Reactions
Acetyl-CoA + Carboxybiotin-carboxyl-carrier protein <=> Malonyl-CoA + Holo-[carboxylase]
Acetyl-CoA + Hydrogen carbonate + Adenosine triphosphate => Adenosine diphosphate + Phosphate + Hydrogen ion + Malonyl-CoA + ADP
a biotinylated [BCCP dimer] + Adenosine triphosphate + Hydrogen carbonate => carboxylated-biotinylated [BCCP dimer] + Hydrogen ion + ADP + Phosphate

Metabolites
Acetyl-CoA; Adenosine triphosphate; ADP; Carbonic acid; Hydrogen carbonate; Hydrogen ion; Inorganic phosphate; Malonyl-CoA; Phosphate

Gene Ontology
Component: acetyl-CoA carboxylase complex; macromolecular complex; protein complex
Function: acetyl-CoA carboxylase activity; catalytic activity; CoA carboxylase activity; ligase activity; ligase activity, forming carbon-carbon bonds
Process: carboxylic acid metabolic process; cellular metabolic process; fatty acid biosynthetic process; fatty acid metabolic process; metabolic process; monocarboxylic acid metabolic process; organic acid metabolic process; oxoacid metabolic process

References
PMID 16460018, PMID 9278503, PMID 15066985, PMID 16738553, PMID 9226257, PMID 1355089, PMID 9298646, PMID 3316192, PMID 9339543